# ATR checkpoint kinase
Class: enzyme
Family: ATR subfamily
Genes: human ATR; mouse Atr; rat Atr

Ligands:
1. AZ20 (inhibitor, inhibition, selective; pIC50 8.3; human; PMID 23394205)
2. BAY-8400 (inhibitor, inhibition; pIC50 6.4; human; PMID 34428039)
3. VE-821 (inhibitor, inhibition, selective; pKi 7.9; human; PMID 21490603)
4. alnodesertib (inhibitor, inhibition; pIC50 7.3; human; PMID 39630604)
5. alnodesertib (inhibitor, inhibition; pIC50 7.6; human; PMID 39630604)
6. berzosertib (inhibitor, inhibition; pKi 9.7; human; PMID 23222511)
7. camonsertib (inhibitor, inhibition; pKi 10.7; human; PMID 34911817)
8. ceralasertib (inhibitor, inhibition, selective; pIC50 9.0; human; PMID 26517239)
9. dactolisib (inhibitor, inhibition; pIC50 7.7; human; PMID 21552262)
10. elimusertib (inhibitor, inhibition; pIC50 8.1; human)
11. gartisertib (inhibitor, inhibition; pKi 9.8; human)
12. gavapsertib (inhibitor, inhibition; pIC50 8.7; human)
13. mosipasertib (inhibitor, inhibition; pIC50 7.7; human)
14. tuvusertib (inhibitor, inhibition; pKi 6.0-8.0; human)